UGT1A1 (Homo sapiens): relations recorded in PathBank
The pairs below are inferred automatically from reactions and complexes. Any citations are for those, not for the pair itself.

UGT1A1 catalyses a step that follows the step catalysed by CHDH; CYP2D6 [PMID 12920162, 15625333, 16595712, 21241245].
UGT1A1 catalyses a step that precedes the step catalysed by CHDH.